Reaction: glutathione disulfide + (7S)-hydroxy-(4Z,8E,10Z,13Z,16Z,19Z)-docosahexaenoate + H2O = 2 glutathione + (7S)-hydroperoxy-(4Z,8E,10Z,13Z,16Z,19Z)-docosahexaenoate
Mass and charge balanced.
Compounds:
- glutathione disulfide (MNXM1371191; chebi:58297), C20H30N6O12S2, charge -2, SMILES [NH3+][C@@H](CCC(=O)N[C@@H](CSSC[C@H](NC(=O)CC[C@H]([NH3+])C(=O)[O-])C(=O)NCC(=O)[O-])C(=O)NCC(=O)[O-])C(=O)[O-]
- (7S)-hydroxy-(4Z,8E,10Z,13Z,16Z,19Z)-docosahexaenoate (MNXM1371514; chebi:156048), C22H31O3, charge -1, SMILES CC/C=C\C/C=C\C/C=C\C/C=C\C=C\[C@@H](O)C/C=C\CCC(=O)[O-]
- H2O (WATER; mnx:WATER), H2O, charge 0, SMILES [H]O[H]
- glutathione (MNXM490899; chebi:57925), C10H16N3O6S, charge -1, SMILES [NH3+][C@@H](CCC(=O)N[C@@H](CS)C(=O)NCC(=O)[O-])C(=O)[O-]
- (7S)-hydroperoxy-(4Z,8E,10Z,13Z,16Z,19Z)-docosahexaenoate (MNXM748127; chebi:156049), C22H31O4, charge -1, SMILES CC/C=C\C/C=C\C/C=C\C/C=C\C=C\[C@H](C/C=C\CCC(=O)[O-])OO

The same reaction in each source database:
- MetaCyc: (7S)-HpDHA + 2 glutathione => 7S-HDoHE + glutathione disulfide + H2O

Names: phospholipid-hydroperoxide glutathione peroxidase
EC numbers: 1.11.1.12 (phospholipid-hydroperoxide glutathione peroxidase)
Source identifiers: MetaCyc RXN-23504
MetaNetX MNXR200090
